Pathway figure: Cas-induced nick processing and strand replacement
Paper: Base Editors: Expanding the Types of DNA Damage Products Harnessed for Genome Editing. Sifeng Gu, et al. Gene Genome Ed. ;1:100005. PMC8341163, F3
Candidate Homo sapiens genes, from OCR of the figure and alias matching: PARP1, XRCC1, EXO1, LIG1, PCNA, DNA2, FEN1, POLB, LIG3

Caption: A) SSBR is initiated by detection of the Cas-induced nick by the XRCC1/PARP1 complex. Then, either direct ligation, SP-SSBR or LP-SSBR can be involved to re-seal the nick. Newly synthesized strands are colored in red. B) ncMMR is initiated by detection of the X*•Z mismatch by MutSα. Subsequently, there are two potential pathways that can process the Cas-induced nick: the EXO1-dependent and -independent pathways. (1) EXO1 is directly recruited and activated at the site of the nick by MutSα. It digests the nicked strand in a 5’-to-3’direction across from the mismatch, leading to formation of a gap across from the X*-containing strand, which becomes coated by RPA. DNA replication factors, including RFC, PCNA and Pol δ/ε, are then recruited to fill in the gap, using the X*-containing strand as a template. (2) In the EXO1-independent pathway, the DNA replication complex is directed recruited to the nick to carry out strand replacement synthesis. The displaced 5’-flap is then digested by FEN1 or DNA2. In both pathways, the final ligation is performed by LIG1, with the X*•Z mismatch being turned into a X*•Q base-pair intermediate.
